Reaction: D-alanine (MNXM1105731) + Two linked disacharide tetrapeptide murein units (uncrosslinked, middle of chain) (MNXM741019) = Two linked disacharide pentapeptide and tetrapeptide murein units (uncrosslinked, middle of chain) (MNXM738657) + H2O (WATER)
Mass and charge balanced.
Compounds:
- D-alanine (MNXM1105731; chebi:57416), C3H7NO2, charge 0, SMILES C[C@@H]([NH3+])C(=O)[O-]
- Two linked disacharide tetrapeptide murein units (uncrosslinked, middle of chain) (MNXM741019; biggM:murein4p4p), C74H114N14O40, charge -4, SMILES CC(=O)NC1=COC(CO)C(OC2OC(CO)C(OC3OC(CO)C(OC4OC(CO)C(O)C(O)C4NC(C)=O)C(OC(C)C(=O)NC(C)C(=O)NC(CCC(=O)[O-])C(=O)NC(CCCC([NH3+])C(=O)[O-])C(=O)NC(C)C(=O)[O-])C3NC(C)=O)C(O)C2NC(C)=O)C1OC(C)C(=O)NC(C)C(=O)NC(CCC(=O)[O-])C(=O)NC(CCCC([NH3+])C(=O)[O-])C(=O)NC(C)C(=O)[O-]
- Two linked disacharide pentapeptide and tetrapeptide murein units (uncrosslinked, middle of chain) (MNXM738657; biggM:murein5p4p), C77H119N15O41, charge -4, SMILES CC(=O)NC1=COC(CO)C(OC2OC(CO)C(OC3OC(CO)C(OC4OC(CO)C(O)C(O)C4NC(C)=O)C(OC(C)C(=O)NC(C)C(=O)NC(CCC(=O)[O-])C(=O)NC(CCCC([NH3+])C(=O)[O-])C(=O)NC(C)C(=O)[O-])C3NC(C)=O)C(O)C2NC(C)=O)C1OC(C)C(=O)NC(C)C(=O)NC(CCC(=O)[O-])C(=O)NC(CCCC([NH3+])C(=O)[O-])C(=O)NC(C)C(=O)NC(C)C(=O)[O-]
- H2O (WATER; mnx:WATER), H2O, charge 0, SMILES [H]O[H]

The same reaction in each source database:
- BiGG: D-Alanine + Two linked disacharide tetrapeptide murein units (uncrosslinked, middle of chain) = H2O H2O + Two linked disacharide pentapeptide and tetrapeptide murein units (uncrosslinked, middle of chain)

Names: Murein D,D-carboxypeptidase (murein5p4p) (periplasm); serine-type D-Ala-D-Ala carboxypeptidase
EC numbers: 3.4.16.4 (serine-type D-Ala-D-Ala carboxypeptidase)
Source identifiers: BiGG MDDCP4ex, BiGG MDDCP4pp
MetaNetX MNXR152196
